Text mining of the figure suggests these Homo sapiens genes: TJP1, SOAT1, STAT1, STAT2, STAT3, STAT4, STAT6, STAT5A, STAT5B, JAK1, JAK2, JAK3, TYK2, OCLN, MARVELD2, F11R, IL13

Caption: JAK-STAT regulation of intestinal permeability: Leak Pathway. The leak pathway is associated with altered expression and localization of ZO-1, occludin, and tricellulin resulting in lower levels of these proteins at the tight junction. Expression of JAM-A is also downregulated through the JAK-STAT pathway. JAK1 and JAK2 inhibitors prevented the decrease in tricellulin expression by IL-13. Furthermore, with tofacitinib treatment, the reduced expression and mislocalization of ZO-1 and occludin induced by IFN-γ are mostly reversed. JAM-A levels were also corrected by tofacitinib. These illustrations were made using BioRender. (JAK: Janus Kinase, STAT: Signal Transducer and Activator of Transcription, OCLN: Occludin Gene, TRIC: Tricellulin Gene, JAM-A: Junctional Adhesion Molecule-A Gene).
Paper: JAK-STAT Pathway Regulation of Intestinal Permeability: Pathogenic Roles and Therapeutic Opportunities in Inflammatory Bowel Disease. Hillmin Lei, et al. Pharmaceuticals (Basel). 2021 Sep;14(9):840. PMC8466350, F3
Pathway figure: JAK-STAT Pathway Regulation of Intestinal Permeability: Pathogenic Roles and Therapeutic Opportunities in Inflammatory Bowel Disease
